Curated chemical-gene interactions, Comparative Toxicogenomics Database
Organism: Homo sapiens

Interactions in context:
- CYP2B6 protein results in increased oxidation of the compound (PMID 19812348)
- CYP2C19 protein results in increased oxidation of the compound (PMID 19812348)
- N-3-benzylnirvanol inhibits the reaction [CYP2C19 protein results in increased oxidation of the compound] (PMID 19812348)
- Omeprazole inhibits the reaction [CYP2C19 protein results in increased oxidation of the compound] (PMID 19812348)
- CYP2C9 protein results in increased oxidation of the compound (PMID 19812348)
- Sulfaphenazole inhibits the reaction [CYP2C9 protein results in increased oxidation of the compound] (PMID 19812348)
- CYP3A4 protein results in increased oxidation of the compound (PMID 19812348)
- Ketoconazole inhibits the reaction [CYP3A4 protein results in increased oxidation of the compound] (PMID 19812348)
- PON1 protein results in increased hydrolysis of the compound (PMID 22103858)

Compound: 2-oxo-clopidogrel (MeSH C540904)
